Source: MetaCyc pathway diagram

Processes:
1. an oxidized coenzyme F420 + H2 => a reduced coenzyme F420
   catalysed by: factor F420-reducing hydrogenase (FrhA, FrhG, FrhB)
2. a reduced coenzyme F420 + methanophenazine => an oxidized coenzyme F420 + dihydromethanophenazine
   catalysed by: F420H2:methanophenazine dehydrogenase (FpoC, FpoD, FpoF, FpoI, FpoB)
3. methanophenazine + H2 => dihydromethanophenazine
   catalysed by: F420 non-reducing hydrogenase I (VhoC, VhoG, VhoA)
4. dihydromethanophenazine + CoB-CoM heterodisulfide <=> coenzyme M + methanophenazine + coenzyme B
   catalysed by: HdrDE (HdrE, HdrD)

Pathway name: coenzyme B/coenzyme M regeneration I (methanophenazine-dependent)

Identifier: PWY-5207
